SynGO synapse annotation of Epb41l1
Organism: Rattus norvegicus
Type: Gene Ontology causal activity model
Rationale: Figure 6, 8: postembedding immunogold labeling of climbing fiber synapses localized protein 4.1N (EPB41L1) to the PSD from E19 until P7, while at later timepoints it was associated with intracellular organelles, the cytoskeleton, and the plasma membrane. Protein 4.1N could also be detected presynaptically. Protein 4.1N (EPB41L1), a neuronal homolog of protein 4.1R, associates with actin cytoskeleton (PMID:10414974, PMID:11604393).. Experimental description: M&M: "postnatal Sprague-Dawley rats were used in these experiments" antibody: Rabbit polyclonal anti-4.1N (serum; m4.1N), peptide sequence: N-terminus of mouse 4.1N, source: PMID:10414974 to double-check the identity of the protein with street-name 4.1N; nucleotide BLAST of "CCTCTGTGAAGAGATCCTGG" primer used in northern blot in PMID:10414974 returns NM_001258331 as first hit (gene=EPB41L1)

Annotated activities:
1. activity of Epb41l1 [electron microscopy, immunodetection assay: PMID 17335044]
   occurs in: presynapse (part of parallel fiber to Purkinje cell synapse) [PMID 17335044]

Gene products: Epb41l1